Regulon: AT3G27920/AT5G41315 regulon
Species: Arabidopsis thaliana
Database: AGRIS AtRegNet

Activated targets (16):
- ATMYC1 (AT4G00480), basic helix-loop-helix (bHLH) DNA-binding superfamily protein: direct
- SCL8 (AT5G52510), SCARECROW-like 8: direct
- AT5G28350, Quinoprotein amine dehydrogenase, beta chain-like; RIC1-like guanyl-nucleotide exchange factor: direct
- PyrD (AT4G20960), Cytidine/deoxycytidylate deaminase family protein: direct
- AT3G50800, uncharacterized protein: direct
- AT3G50790, esterase/lipase/thioesterase family protein: direct
- KIS (AT2G30410), tubulin folding cofactor A (KIESEL): direct
- ARP7 (AT3G60830), actin-related protein 7: direct
- RBR1 (AT3G12280), retinoblastoma-related 1: direct
- CPL3 (AT4G01060), CAPRICE-like MYB3: direct
- SIM (AT5G04470), cyclin-dependent protein kinase inhibitor: direct
- KCS10 (AT2G26250), 3-ketoacyl-CoA synthase 10: direct
- TTG2 (AT2G37260), WRKY family transcription factor family protein: direct
- CPC (AT2G46410), Homeodomain-like superfamily protein: direct
- ETC1 (AT1G01380), Homeodomain-like superfamily protein: direct
- GL2 (AT1G79840), HD-ZIP IV family of homeobox-leucine zipper protein with lipid-binding START domain-containing protein: direct

Targets with no stated sign (2):
- TRY (AT5G53200), Homeodomain-like superfamily protein: direct
- MYBL2 (AT1G71030), MYB-like 2: direct
